Category: Cone-rod synaptic disorder, congenital nonprogressive
Organism: Homo sapiens
Source: DisGeNet, disease

Members (13):
1. CABP4, CACNA1F, GNAT1, GNB3, GPR179, GRM6, LRIT3, NYX, PDE6B, RHO, SAG, SLC24A1, TRPM1